Receptor: FKBP1A
Organism: Homo sapiens
Protein name: Peptidyl-prolyl cis-trans isomerase FKBP1A

Ligands in cell-cell communication lists:
TGFB1 (Transforming growth factor beta-1 proprotein): listed by Qiao 2014